Pyruvate fermentation to lactate in Limosilactobacillus reuteri (Lactobacillus reuteri)

Class: Fermentation

Sub-pathway: (S)-lactate from pyruvate
Step 1 of 1: L-lactate dehydrogenase, gene ldh, UniProt Q8GMJ0, EC 1.1.1.27
  (S)-lactate + NAD(+) = pyruvate + NADH + H(+) [RHEA:23444]
  Location: Cytoplasm
  Function: Catalyzes the conversion of lactate to pyruvate.
  Evidence for the pathway: by sequence model
